Reaction: 2 Dimethylallyl diphosphate + Isopentenyl diphosphate <-> Geranyl diphosphate + Chrysanthemyl diphosphate + Lavandulyl diphosphate (SABIO-RK)
MetaNetX Reaction: MNXR133190

Artemisia tridentata subsp. spiciformis: Transferring alkyl or aryl groups, other than methyl groups (EC 2.5.1), FDS-5 (Q7XYS8). Source: Enzymes encoded by the farnesyl diphosphate synthase gene family in the Big Sagebrush Artemisia tridentata ssp. spiciformis (PMID 12782626).
  - Isopentenyl diphosphate + Dimethylallyl diphosphate => Geranyl diphosphate + Lavandulyl diphosphate + Chrysanthemyl diphosphate; tissue shoot; recombinant; pH 7, 30 °C; concentration(Dimethylallyl diphosphate) 0.002 M, kcat 0.0125 ± 0.0008333 s^-1, concentration(unknown compound) 0.0003 to 0.01 mg/ml, Km(Isopentenyl diphosphate) 0.001334 ± 0.00013 M